EC 2.2.1.9: 2-succinyl-5-enolpyruvyl-6-hydroxy-3-cyclohexene-1-carboxylic-acid synthase (BRENDA) (part 1 of 2)
Reaction: isochorismate + 2-oxoglutarate = 5-enolpyruvoyl-6-hydroxy-2-succinyl-cyclohex-3-ene-1-carboxylate + CO2
Class: Transferases > Transferring aldehyde or ketonic groups > Transketolases and transaldolases
Synonyms: 2-succinyl-5-enolpyruvyl-6-hydroxy-3-cyclohexadiene-1-carboxylate synthase, 2-succinyl-5-enolpyruvyl-6-hydroxy-3-cyclohexene-1-carboxylate synthase, EcMenD, MenD, SEPHCHC synthase, SHCHC synthase
KEGG pathways: Biosynthesis of secondary metabolites; Glyoxylate and dicarboxylate metabolism; Ubiquinone and other terpenoid-quinone biosynthesis
BRENDA pathways: vitamin K metabolism
MetaCyc pathways: 2-carboxy-1,4-naphthoquinol biosynthesis

Protein:
- Escherichia coli, Escherichia coli K-12, Mycobacterium tuberculosis, Mycobacterium tuberculosis H37Rv, Bacillus amyloliquefaciens, Bacillus amyloliquefaciens W-21 [Sieminska 2005, Jiang 2007, Kurutsch 2009, Fang 2011, Bashiri 2020, Xu 2017]
- menD (P17109); Escherichia coli K-12, Escherichia coli [Priyadarshi 2009, Dawson 2008, Song 2016, Qin 2018, Fries 2019]
- menD (P23970); Bacillus subtilis [Dawson 2010]
- menD (P9WK11); Mycobacterium tuberculosis, Mycobacterium tuberculosis H37Rv [Jirgis 2016]

Reaction and mechanism:
- isochorismate + 2-oxoglutarate = 5-enolpyruvoyl-6-hydroxy-2-succinyl-cyclohex-3-ene-1-carboxylate + CO2 (proposed mechanism for formation of the tetrahedral intermediate in MenD catalysis. The strong interaction at the terminal carboxylate is proposed to restrict the rotation around C2-C2alpha so that no hydrogen bond is formed between C2alpha-OH and N4' of the cofactor throughout the reaction process. This disables the formation of the enamine intermediate and enables the formation of the tetrahedral intermediate. Modeling, overview); Escherichia coli [Song 2016]
- isochorismate + 2-oxoglutarate = 5-enolpyruvoyl-6-hydroxy-2-succinyl-cyclohex-3-ene-1-carboxylate + CO2 (reaction follows a ping-pong bi-bi mechanism); Escherichia coli [Fang 2011]
- isochorismate + 2-oxoglutarate = 5-enolpyruvoyl-6-hydroxy-2-succinyl-cyclohex-3-ene-1-carboxylate + CO2 (two-stage mechanism that is primarily driven by the chemical properties of the cofactor thiamine diphosphate); Bacillus subtilis [Dawson 2010]

Natural substrates and products:
- MenD participates in the menaquinone (vitamin K2) biosynthetic pathway; Escherichia coli [Sieminska 2005]
- isochorismate + 2-oxoglutarate -> 5-enolpyruvoyl-6-hydroxy-2-succinyl-cyclohex-3-ene-1-carboxylate + CO2; Escherichia coli, Mycobacterium tuberculosis, Mycobacterium tuberculosis H37Rv, Bacillus amyloliquefaciens, Bacillus amyloliquefaciens W-21 [Qin 2018, Fries 2019, Bashiri 2020, Xu 2017, Jirgis 2016]
- isochorismate + 2-oxoglutarate -> 5-enolpyruvoyl-6-hydroxy-2-succinyl-cyclohex-3-ene-1-carboxylate + CO2 (the enzyme is involved in biosynthesis of vitamin K2 (menoquinone). Under basic conditions, the product can spontaneously lose pyruvate to form (1R,6R)-6-hydroxy-2-succinylcyclohexa-2,4-diene-1-carboxylate); Escherichia coli [Jiang 2007]
- isochorismate + 2-oxoglutarate -> 5-enolpyruvoyl-6-hydroxy-2-succinylcyclohex-3-ene-1-carboxylate + CO2; Escherichia coli [Song 2016]

Substrates and products:
- (+)-5-(carboxymethoxy)-6-hydroxycyclohexa-2,4-diene-1-carboxylic acid + 2-oxoglutarate -> ? + CO2 (analogue of isochorismate, weaker binding to enzyme. Only the (+)-enantiomer is a substrate); Escherichia coli [Fang 2011]
- (5S,6S)-5,6-dihydroxycyclohexa-1,3-diene-1-carboxylate + 2-oxoglutarate -> (1R,2S,5S,6S)-2-succinyl-5,6-dihydroxycyclohex-3-ene-1-carboxylate + CO2; Escherichia coli [Fries 2019]
- (5S,6S)-6-amino-5-hydroxycyclohexa-1,3-diene-1-carboxylate + 2-oxoglutarate -> 2-succinyl-6-amino-5-hydroxycyclohex-3-ene-1-carboxylate + CO2; Escherichia coli [Fries 2019]
- 2,3-dihydroxybenzaldehyde + 2-oxoglutarate -> (5R)-5-(2,3-dihydroxyphenyl)-5-hydroxy-4-oxopentanoic acid + CO2 (assay at pH 8); Escherichia coli K-12 [Kurutsch 2009]
- 2-bromobenzaldehyde + 2-oxoglutarate -> (5R)-5-(2-bromophenyl)-5-hydroxy-4-oxopentanoic acid + CO2 (assay at pH 8); Escherichia coli K-12 [Kurutsch 2009]
- 2-chlorobenzaldehyde + 2-oxoglutarate -> (5R)-5-(2-chlorophenyl)-5-hydroxy-4-oxopentanoic acid + CO2 (assay at pH 8); Escherichia coli K-12 [Kurutsch 2009]
- 2-fluorobenzaldehyde + 2-oxoglutarate -> (5R)-5-(2-fluorophenyl)-5-hydroxy-4-oxopentanoic acid + CO2 (assay at pH 8); Escherichia coli K-12 [Kurutsch 2009]
- 2-fluorobenzaldehyde + oxaloacetate -> (1R)-1-(2-fluorophenyl)-1-hydroxypropan-2-one + 2 CO2 (assay at pH 8); Escherichia coli K-12 [Kurutsch 2009]
- 2-fluorobenzaldehyde + pyruvate -> (1R)-1-(2-fluorophenyl)-1-hydroxypropan-2-one + CO2 (assay at pH 8); Escherichia coli K-12 [Kurutsch 2009]
- 2-iodobenzaldehyde + 2-oxoglutarate -> (5R)-5-hydroxy-5-(2-iodophenyl)-4-oxopentanoic acid + CO2 (assay at pH 8); Escherichia coli K-12 [Kurutsch 2009]
- 2-methylbenzaldehyde + 2-oxoglutarate -> (5R)-5-hydroxy-5-(2-methylphenyl)-4-oxopentanoic acid + CO2 (assay at pH 8); Escherichia coli K-12 [Kurutsch 2009]
- 3,4-dihydroxybenzaldehyde + 2-oxoglutarate -> (5R)-5-(3,4-dihydroxyphenyl)-5-hydroxy-4-oxopentanoic acid + CO2 (assay at pH 8); Escherichia coli K-12 [Kurutsch 2009]
- 3-fluorobenzaldehyde + 2-oxoglutarate -> (5R)-5-(3-fluorophenyl)-5-hydroxy-4-oxopentanoic acid + CO2 (assay at pH 8); Escherichia coli K-12 [Kurutsch 2009]
- 3-iodobenzaldehyde + 2-oxoglutarate -> (5R)-5-hydroxy-5-(3-iodophenyl)-4-oxopentanoic acid + CO2 (assay at pH 8); Escherichia coli K-12 [Kurutsch 2009]
- 3-methoxybenzaldehyde + 2-oxoglutarate -> (5R)-5-hydroxy-5-(3-methoxyphenyl)-4-oxopentanoic acid + CO2 (assay at pH 8); Escherichia coli K-12 [Kurutsch 2009]
- 4-chlorbenzaldehyde + 2-oxoglutarate -> (5R)-5-(4-chlorophenyl)-5-hydroxy-4-oxopentanoic acid + CO2 (assay at pH 8); Escherichia coli K-12 [Kurutsch 2009]
- 4-fluorobenzaldehyde + 2-oxoglutarate -> (5R)-5-(4-fluorophenyl)-5-hydroxy-4-oxopentanoic acid + CO2 (assay at pH 8); Escherichia coli K-12 [Kurutsch 2009]
- 4-hydroxybenzaldehyde + 2-oxoglutarate -> (5R)-5-hydroxy-5-(4-hydroxyphenyl)-4-oxopentanoic acid + CO2 (assay at pH 8); Escherichia coli K-12 [Kurutsch 2009]
- acetaldehyde + 2-oxoglutarate -> (5R)-5-hydroxy-4-oxohexanoic acid + CO2 (assay at pH 8); Escherichia coli K-12 [Kurutsch 2009]
- benzaldehyde + 2-oxoglutarate -> (5R)-5-hydroxy-4-oxo-5-phenylpentanoic acid + CO2 (assay at pH 8); Escherichia coli K-12 [Kurutsch 2009]
- benzaldehyde + oxaloacetate -> (1R)-1-hydroxy-1-phenylpropan-2-one + 2 CO2 (assay at pH 8); Escherichia coli K-12 [Kurutsch 2009]
- benzaldehyde + pyruvate -> (1R)-1-hydroxy-1-phenylpropan-2-one + 2 CO2 (assay at pH 8); Escherichia coli K-12 [Kurutsch 2009]
- cyclohex-1-ene-1-carbaldehyde + 2-oxoglutarate -> (5R)-5-cyclohex-1-en-1-yl-5-hydroxy-4-oxopentanoic acid + CO2 (assay at pH 8); Escherichia coli K-12 [Kurutsch 2009]
- glyoxylate + 2-oxoglutarate -> 5-hydroxy-4-oxopentanoic acid + 2 CO2 (assay at pH 8); Escherichia coli K-12 [Kurutsch 2009]
- hexanal + 2-oxoglutarate -> (5R)-5-hydroxy-4-oxodecanoic acid + CO2 (assay at pH 8); Escherichia coli K-12 [Kurutsch 2009]
- isochorismate + 2-oxoglutarate -> (1R,2S,5S,6S)-5-[(1-carboxyethenyl)oxy]-2-(3-carboxypropanoyl)-6-hydroxycyclohex-3-ene-1-carboxylic acid + CO2; Mycobacterium tuberculosis [Fang 2011]
- isochorismate + 2-oxoglutarate -> (1R,2S,5S,6S)-5-[(1-carboxyethenyl)oxy]-2-(3-carboxypropanoyl)-6-hydroxycyclohex-3-ene-1-carboxylic acid + CO2 (assay at pH 8); Escherichia coli K-12 [Kurutsch 2009]
- isochorismate + 2-oxoglutarate -> 5-enolpyruvoyl-6-hydroxy-2-succinyl-cyclohex-3-ene-1-carboxylate + CO2; Bacillus subtilis [Dawson 2010]
- isochorismate + 2-oxoglutarate -> 5-enolpyruvoyl-6-hydroxy-2-succinyl-cyclohex-3-ene-1-carboxylate + CO2 (under basic conditions, the product can spontaneously lose pyruvate to form (1R,6R)-6-hydroxy-2-succinylcyclohexa-2,4-diene-1-carboxylate); Escherichia coli [Jiang 2007]
- isochorismate + 2-oxoglutarate -> 5-enolpyruvoyl-6-hydroxy-2-succinylcyclohex-3-ene-1-carboxylate + CO2 (via a tetrahedral enamine/acyl anion intermediate, overview); Escherichia coli [Song 2016]
- pyruvate + 2-oxoglutarate -> 4-hydroxy-5-oxohexanoic acid + 2 CO2 (assay at pH 8); Escherichia coli K-12 [Kurutsch 2009]
- undec-10-enal + 2-oxoglutarate -> (5R)-5-hydroxy-4-oxopentadec-14-enoic acid + CO2 (assay at pH 8); Escherichia coli K-12 [Kurutsch 2009]

Cofactors:
- thiamine diphosphate; Escherichia coli K-12, Escherichia coli, Mycobacterium tuberculosis [Dawson 2008, Kurutsch 2009, Qin 2018, Fries 2019, Bashiri 2020]
- thiamine diphosphate (Km value 0.008 mM); Escherichia coli [Fang 2011]
- thiamine diphosphate (Km value of wild-type 0.008 mM, mutant S391A 0.017 mM, mutant R395K 0.0022 mM, respectively); Mycobacterium tuberculosis [Fang 2011]
- thiamine diphosphate (ThDP-dependent enzyme); Escherichia coli [Song 2016]
- thiamine diphosphate (dependent on); Mycobacterium tuberculosis [Jirgis 2016]
- thiamine diphosphate (in absence of any residue that can act as a general acid/base the cofactor N4' atom is a critical component of the mechanism); Bacillus subtilis [Dawson 2010]

Metals and ions:
- Mg2+ (5 mM used in assay conditions); Escherichia coli [Qin 2018]
- Mg2+ (Km value 0.044 mM); Escherichia coli [Fang 2011]
- Mg2+ (Km value of wild-type 0.044 mM, mutant S391A 0.013 mM); Mycobacterium tuberculosis [Fang 2011]
- Mg2+ (dependent on); Mycobacterium tuberculosis [Bashiri 2020]
- Mg2+ (required); Escherichia coli [Song 2016]
- Mg2+ (required for activity, 1 mM used in assay conditions); Mycobacterium tuberculosis [Jirgis 2016]
- Mg2+ (required, Km: 0.08 mM); Escherichia coli [Jiang 2007]

Activators (+):
- thiamine diphosphate (required, Km: 0.0024 mM); Escherichia coli [Jiang 2007]

Inhibitors (-):
- 4-[ethoxy(hydroxy)phosphoryl]-4-oxobutanoic acid (inhibitor shows no significant inhibition of Mycobacterium tuberculosis growth in vitro under aerobic and hypoxic conditions); Mycobacterium tuberculosis [Fang 2011]
- 4-[hydroxy(methoxy)phosphoryl]-4-oxobutanoic acid (competitive with respect to 2-oxoglutarate, uncompetitive with respect to (+)-5-(carboxymethoxy)-6-hydroxycyclohexa-2,4-diene-1-carboxylic acid. Compound is proposed to bind to the active site and react with thiamine diphosphate but not proceed forward to products by cleavage of the C-P bond); Escherichia coli [Fang 2011]
- 4-[hydroxy(methoxy)phosphoryl]-4-oxobutanoic acid (inhibitor shows no significant inhibition of Mycobacterium tuberculosis growth in vitro under aerobic and hypoxic conditions); Mycobacterium tuberculosis [Fang 2011]
- dihydroxy-2-naphthoic acid (the potent inhibitor binds to domain II of the enzyme and inhibits its activity); Mycobacterium tuberculosis [Bashiri 2020]
- methyl succinylphosphonate (dead-end inhibitor); Escherichia coli [Fang 2011]

Ki:
- 0.00013 mM for 4-[hydroxy(methoxy)phosphoryl]-4-oxobutanoic acid (pH 7.4, temperature not specified in the publication); Escherichia coli [Fang 2011]
- 0.0007 mM for 4-[hydroxy(methoxy)phosphoryl]-4-oxobutanoic acid (pH 7.4, 25°C); Mycobacterium tuberculosis [Fang 2011]
- 0.016 mM for 4-[ethoxy(hydroxy)phosphoryl]-4-oxobutanoic acid (pH 7.4, 25°C); Mycobacterium tuberculosis [Fang 2011]

IC50:
- 0.000053 mM for dihydroxy-2-naphthoic acid (wild type enzyme, at pH 8.0 and 25°C); Mycobacterium tuberculosis [Bashiri 2020]
- 0.00032 mM for dihydroxy-2-naphthoic acid (mutant enzyme R303A, at pH 8.0 and 25°C); Mycobacterium tuberculosis [Bashiri 2020]
- 0.00103 mM for dihydroxy-2-naphthoic acid (mutant enzyme R97A, at pH 8.0 and 25°C); Mycobacterium tuberculosis [Bashiri 2020]

KM:
- 0.00008 mM for isochorismate (wild type enzyme, at pH 7.0 and 21°C); Escherichia coli [Qin 2018]
- 0.00035 mM for isochorismate (mutant enzyme R413K, at pH 7.0 and 21°C); Escherichia coli [Qin 2018]
- 0.00082 mM for isochorismate (mutant enzyme R395K/R413K, at pH 7.0 and 21°C); Escherichia coli [Qin 2018]
- 0.0022 mM for isochorismate (mutant enzyme R395K, at pH 7.0 and 21°C); Escherichia coli [Qin 2018]
- 0.0026 mM for 2-oxoglutarate (mutant K292Q, pH 7.4, temperature not specified in the publication); Escherichia coli [Fang 2011]
- 0.0029 mM for 2-oxoglutarate (wild type enzyme, at pH 7.0 and 21°C); Escherichia coli [Qin 2018]
- 0.0042 mM for (+)-5-(carboxymethoxy)-6-hydroxycyclohexa-2,4-diene-1-carboxylic acid (mutant R293K, pH 7.4, temperature not specified in the publication); Escherichia coli [Fang 2011]
- 0.0053 mM for 2-oxoglutarate (mutant R107K, pH 7.4, temperature not specified in the publication); Escherichia coli [Fang 2011]
- 0.0053 mM for isochorismate (mutant R395K, pH 7.4, 25°C); Mycobacterium tuberculosis [Fang 2011]
- 0.0077 mM for 2-oxoglutarate (mutant R106A, pH 7.8, 23°C); Bacillus subtilis [Dawson 2010]
- 0.0091 mM for 2-oxoglutarate (mutant R293K, pH 7.4, temperature not specified in the publication); Escherichia coli [Fang 2011]
- 0.0099 mM for 2-oxoglutarate (mutant S32A, pH 7.4, temperature not specified in the publication); Escherichia coli [Fang 2011]
- 0.0099 mM for 2-oxoglutarate (wild-type, pH 7.4, 25°C); Mycobacterium tuberculosis [Fang 2011]
- 0.0099 mM for 2-oxoglutarate (wild-type, pH 7.4, temperature not specified in the publication); Escherichia coli [Fang 2011]
- 0.01 mM for (+)-5-(carboxymethoxy)-6-hydroxycyclohexa-2,4-diene-1-carboxylic acid (mutant R413K, pH 7.4, temperature not specified in the publication); Escherichia coli [Fang 2011]
- 0.012 mM for (+)-5-(carboxymethoxy)-6-hydroxycyclohexa-2,4-diene-1-carboxylic acid (wild-type, pH 7.4, temperature not specified in the publication); Escherichia coli [Fang 2011]
- 0.012 mM for 2-oxoglutarate (mutant E55D, pH 7.4, temperature not specified in the publication); Escherichia coli [Fang 2011]
- 0.013 mM for 2-oxoglutarate (mutant S391A, pH 7.4, 25°C); Mycobacterium tuberculosis [Fang 2011]
- 0.013 mM for 2-oxoglutarate (mutant S391A, pH 7.4, temperature not specified in the publication); Escherichia coli [Fang 2011]
- 0.016 mM for isochorismate (mutant enzyme R395A, at pH 7.0 and 21°C); Escherichia coli [Qin 2018]
- 0.018 mM for 2-oxoglutarate (mutant L493A, pH 7.8, 23°C); Bacillus subtilis [Dawson 2010]
- 0.022 mM for 2-oxoglutarate (mutant K299A, pH 7.8, 23°C); Bacillus subtilis [Dawson 2010]
- 0.022 mM for 2-oxoglutarate (mutant R32A, pH 7.8, 23°C); Bacillus subtilis [Dawson 2010]
- 0.022 mM for 2-oxoglutarate (wild-type, pH 7.8, 23°C); Bacillus subtilis [Dawson 2010]
- 0.027 mM for (+)-5-(carboxymethoxy)-6-hydroxycyclohexa-2,4-diene-1-carboxylic acid (mutant I418L, pH 7.4, temperature not specified in the publication); Escherichia coli [Fang 2011]
- 0.029 mM for 2-oxoglutarate (mutant enzyme R395A, at pH 7.0 and 21°C); Escherichia coli [Qin 2018]
- 0.036 mM for (+)-5-(carboxymethoxy)-6-hydroxycyclohexa-2,4-diene-1-carboxylic acid (mutant S391A, pH 7.4, temperature not specified in the publication); Escherichia coli [Fang 2011]
- 0.042 mM for (+)-5-(carboxymethoxy)-6-hydroxycyclohexa-2,4-diene-1-carboxylic acid (mutant S32A, pH 7.4, temperature not specified in the publication); Escherichia coli [Fang 2011]
- 0.045 mM for 2-oxoglutarate (mutant R395K, pH 7.4, 25°C); Mycobacterium tuberculosis [Fang 2011]
- 0.045 mM for 2-oxoglutarate (mutant R395K, pH 7.4, temperature not specified in the publication); Escherichia coli [Fang 2011]
- 0.05 mM for (+)-5-(carboxymethoxy)-6-hydroxycyclohexa-2,4-diene-1-carboxylic acid (mutant R292Q, pH 7.4, temperature not specified in the publication); Escherichia coli [Fang 2011]
- 0.053 mM for isochorismate (pH 7.8, 22°C); Escherichia coli [Jiang 2007]
- 0.067 mM for 2-oxoglutarate (mutant enzyme R395K, at pH 7.0 and 21°C); Escherichia coli [Qin 2018]
- 0.091 mM for (+)-5-(carboxymethoxy)-6-hydroxycyclohexa-2,4-diene-1-carboxylic acid (mutant R107K, pH 7.4, temperature not specified in the publication); Escherichia coli [Fang 2011]
- 0.109 mM for (+)-5-(carboxymethoxy)-6-hydroxycyclohexa-2,4-diene-1-carboxylic acid (mutant R395K, pH 7.4, temperature not specified in the publication); Escherichia coli [Fang 2011]
- 0.115 mM for 2-oxoglutarate (mutant enzyme R413K, at pH 7.0 and 21°C); Escherichia coli [Qin 2018]
- 0.159 mM for 2-oxoglutarate (mutant R409A, pH 7.8, 23°C); Bacillus subtilis [Dawson 2010]
- 0.172 mM for 2-oxoglutarate (mutant enzyme R395K/R413K, at pH 7.0 and 21°C); Escherichia coli [Qin 2018]
- 0.2 mM for 2-oxoglutarate (mutant I418L, pH 7.4, temperature not specified in the publication); Escherichia coli [Fang 2011]
- 0.22 mM for 2-oxoglutarate (mutant R413K, pH 7.4, temperature not specified in the publication); Escherichia coli [Fang 2011]
- 0.274 mM for 2-oxoglutarate (mutant F490A, pH 7.8, 23°C); Bacillus subtilis [Dawson 2010]
- 0.346 mM for 2-oxoglutarate (mutant I489A, pH 7.8, 23°C); Bacillus subtilis [Dawson 2010]
- 0.514 mM for 2-oxoglutarate (mutant R428A, pH 7.8, 23°C); Bacillus subtilis [Dawson 2010]
- 1.5 mM for 2-oxoglutarate (pH 7.8, 22°C); Escherichia coli [Jiang 2007]

kcat:
- 0.0025 s-1 for isochorismate (mutant enzyme R395K/R413K, at pH 7.0 and 21°C); Escherichia coli [Qin 2018]
- 0.0027 s-1 for 2-oxoglutarate (mutant enzyme R395K/R413K, at pH 7.0 and 21°C); Escherichia coli [Qin 2018]
- 0.01 s-1 for 2-oxoglutarate (mutant R106A, pH 7.8, 23°C); Bacillus subtilis [Dawson 2010]
- 0.018 s-1 for 2-oxoglutarate (mutant enzyme R395A, at pH 7.0 and 21°C); Escherichia coli [Qin 2018]
- 0.02 s-1 for 2-oxoglutarate (mutant F490A, pH 7.8, 23°C); Bacillus subtilis [Dawson 2010]
- 0.038 s-1 for isochorismate (mutant enzyme R413K, at pH 7.0 and 21°C); Escherichia coli [Qin 2018]
- 0.043 s-1 for 2-oxoglutarate (mutant enzyme R413K, at pH 7.0 and 21°C); Escherichia coli [Qin 2018]
- 0.05 s-1 for 2-oxoglutarate (mutant R409A, pH 7.8, 23°C); Bacillus subtilis [Dawson 2010]
- 0.05 s-1 for isochorismate (pH 7.8, 22°C); Escherichia coli [Jiang 2007]
- 0.06 s-1 for 2-oxoglutarate (mutant R428A, pH 7.8, 23°C); Bacillus subtilis [Dawson 2010]
- 0.065 s-1 for isochorismate (mutant enzyme R395A, at pH 7.0 and 21°C); Escherichia coli [Qin 2018]
- 0.075 s-1 for 2-oxoglutarate (pH 7.8, 22°C); Escherichia coli [Jiang 2007]
- 0.08 s-1 for 2-oxoglutarate (mutant R32A, pH 7.8, 23°C); Bacillus subtilis [Dawson 2010]
- 0.1 s-1 for 2-oxoglutarate (mutant I489A, pH 7.8, 23°C); Bacillus subtilis [Dawson 2010]
- 0.1 s-1 for 2-oxoglutarate (mutant R413K, pH 7.4, temperature not specified in the publication); Escherichia coli [Fang 2011]
- 0.12 s-1 for (+)-5-(carboxymethoxy)-6-hydroxycyclohexa-2,4-diene-1-carboxylic acid (mutant R107K, pH 7.4, temperature not specified in the publication); Escherichia coli [Fang 2011]
- 0.13 s-1 for 2-oxoglutarate (mutant R395K, pH 7.4, temperature not specified in the publication); Escherichia coli [Fang 2011]
- 0.135 s-1 for isochorismate (mutant enzyme R395K, at pH 7.0 and 21°C); Escherichia coli [Qin 2018]
- 0.143 s-1 for 2-oxoglutarate (mutant enzyme R395K, at pH 7.0 and 21°C); Escherichia coli [Qin 2018]
- 0.145 s-1 for 2-oxoglutarate (mutant R395K, pH 7.4, 25°C); Mycobacterium tuberculosis [Fang 2011]
- 0.17 s-1 for 2-oxoglutarate (mutant L493A, pH 7.8, 23°C); Bacillus subtilis [Dawson 2010]
- 0.17 s-1 for 2-oxoglutarate (mutant R107K, pH 7.4, temperature not specified in the publication); Escherichia coli [Fang 2011]
- 0.18 s-1 for (+)-5-(carboxymethoxy)-6-hydroxycyclohexa-2,4-diene-1-carboxylic acid (mutant R395K, pH 7.4, temperature not specified in the publication); Escherichia coli [Fang 2011]
- 0.2 s-1 for 2-oxoglutarate (mutant K292Q, pH 7.4, temperature not specified in the publication); Escherichia coli [Fang 2011]
- 0.22 s-1 for (+)-5-(carboxymethoxy)-6-hydroxycyclohexa-2,4-diene-1-carboxylic acid (mutant S391A, pH 7.4, temperature not specified in the publication); Escherichia coli [Fang 2011]
- 0.22 s-1 for 2-oxoglutarate (mutant I418L, pH 7.4, temperature not specified in the publication); Escherichia coli [Fang 2011]
- 0.23 s-1 for 2-oxoglutarate (mutant S32A, pH 7.4, temperature not specified in the publication); Escherichia coli [Fang 2011]
- 0.23 s-1 for 2-oxoglutarate (wild-type, pH 7.8, 23°C); Bacillus subtilis [Dawson 2010]
- 0.25 s-1 for (+)-5-(carboxymethoxy)-6-hydroxycyclohexa-2,4-diene-1-carboxylic acid (mutant S32A, pH 7.4, temperature not specified in the publication); Escherichia coli [Fang 2011]
- 0.28 s-1 for (+)-5-(carboxymethoxy)-6-hydroxycyclohexa-2,4-diene-1-carboxylic acid (mutant K292Q, pH 7.4, temperature not specified in the publication); Escherichia coli [Fang 2011]
- 0.28 s-1 for 2-oxoglutarate (wild-type, pH 7.4, 25°C); Mycobacterium tuberculosis [Fang 2011]
- 0.28 s-1 for 2-oxoglutarate (wild-type, pH 7.4, temperature not specified in the publication); Escherichia coli [Fang 2011]
- 0.287 s-1 for 2-oxoglutarate (wild type enzyme, at pH 7.0 and 21°C); Escherichia coli [Qin 2018]
- 0.3 s-1 for 2-oxoglutarate (mutant R293K, pH 7.4, temperature not specified in the publication); Escherichia coli [Fang 2011]
- 0.3 s-1 for 2-oxoglutarate (mutant S391A, pH 7.4, 25°C); Mycobacterium tuberculosis [Fang 2011]
- 0.3 s-1 for 2-oxoglutarate (mutant S391A, pH 7.4, temperature not specified in the publication); Escherichia coli [Fang 2011]
- 0.337 s-1 for isochorismate (wild type enzyme, at pH 7.0 and 21°C); Escherichia coli [Qin 2018]
- 0.37 s-1 for 2-oxoglutarate (mutant K299A, pH 7.8, 23°C); Bacillus subtilis [Dawson 2010]
- 0.38 s-1 for (+)-5-(carboxymethoxy)-6-hydroxycyclohexa-2,4-diene-1-carboxylic acid (mutant I418L, pH 7.4, temperature not specified in the publication); Escherichia coli [Fang 2011]
- 0.4 s-1 for (+)-5-(carboxymethoxy)-6-hydroxycyclohexa-2,4-diene-1-carboxylic acid (mutant R293K, pH 7.4, temperature not specified in the publication); Escherichia coli [Fang 2011]
- 0.4 s-1 for (+)-5-(carboxymethoxy)-6-hydroxycyclohexa-2,4-diene-1-carboxylic acid (wild-type, pH 7.4, temperature not specified in the publication); Escherichia coli [Fang 2011]

kcat/KM:
- 0.016 mM-1 s-1 for 2-oxoglutarate (mutant enzyme R395K/R413K, at pH 7.0 and 21°C); Escherichia coli [Qin 2018]
- 0.07 mM-1 s-1 for 2-oxoglutarate (mutant F490A, pH 7.8, 23°C); Bacillus subtilis [Dawson 2010]
- 0.12 mM-1 s-1 for 2-oxoglutarate (mutant R428A, pH 7.8, 23°C); Bacillus subtilis [Dawson 2010]
- 0.27 mM-1 s-1 for 2-oxoglutarate (mutant I489A, pH 7.8, 23°C); Bacillus subtilis [Dawson 2010]
- 0.28 mM-1 s-1 for 2-oxoglutarate (wild-type, pH 7.4, temperature not specified in the publication); Escherichia coli [Fang 2011]
- 0.3 mM-1 s-1 for isochorismate (mutant enzyme R395K/R413K, at pH 7.0 and 21°C); Escherichia coli [Qin 2018]
- 0.37 mM-1 s-1 for 2-oxoglutarate (mutant enzyme R413K, at pH 7.0 and 21°C); Escherichia coli [Qin 2018]
- 0.62 mM-1 s-1 for 2-oxoglutarate (mutant enzyme R395A, at pH 7.0 and 21°C); Escherichia coli [Qin 2018]
- 1 mM-1 s-1 for (+)-5-(carboxymethoxy)-6-hydroxycyclohexa-2,4-diene-1-carboxylic acid (mutant R107K, pH 7.4, temperature not specified in the publication); Escherichia coli [Fang 2011]
- 1 mM-1 s-1 for 2-oxoglutarate (mutant I418L, pH 7.4, temperature not specified in the publication); Escherichia coli [Fang 2011]
- 1.5 mM-1 s-1 for 2-oxoglutarate (mutant R106A, pH 7.8, 23°C); Bacillus subtilis [Dawson 2010]
- 10.7 mM-1 s-1 for 2-oxoglutarate (wild-type, pH 7.8, 23°C); Bacillus subtilis [Dawson 2010]
- 110 mM-1 s-1 for isochorismate (mutant enzyme R413K, at pH 7.0 and 21°C); Escherichia coli [Qin 2018]
- 1417 mM-1 s-1 for (+)-5-(carboxymethoxy)-6-hydroxycyclohexa-2,4-diene-1-carboxylic acid (mutant I418L, pH 7.4, temperature not specified in the publication); Escherichia coli [Fang 2011]
- 16.7 mM-1 s-1 for 2-oxoglutarate (mutant K299A, pH 7.8, 23°C); Bacillus subtilis [Dawson 2010]
- 18 mM-1 s-1 for 2-oxoglutarate (mutant E55D, pH 7.4, temperature not specified in the publication); Escherichia coli [Fang 2011]
- 2 mM-1 s-1 for (+)-5-(carboxymethoxy)-6-hydroxycyclohexa-2,4-diene-1-carboxylic acid (mutant R395K, pH 7.4, temperature not specified in the publication); Escherichia coli [Fang 2011]
- 2.2 mM-1 s-1 for 2-oxoglutarate (mutant enzyme R395K, at pH 7.0 and 21°C); Escherichia coli [Qin 2018]
- 2.7 mM-1 s-1 for 2-oxoglutarate (mutant R409A, pH 7.8, 23°C); Bacillus subtilis [Dawson 2010]
- 23 mM-1 s-1 for 2-oxoglutarate (mutant S32A, pH 7.4, temperature not specified in the publication); Escherichia coli [Fang 2011]
- 23 mM-1 s-1 for 2-oxoglutarate (mutant S391A, pH 7.4, temperature not specified in the publication); Escherichia coli [Fang 2011]
- 28 mM-1 s-1 for 2-oxoglutarate (wild-type, pH 7.4, temperature not specified in the publication); Escherichia coli [Fang 2011]
- 3 mM-1 s-1 for 2-oxoglutarate (mutant R395K, pH 7.4, temperature not specified in the publication); Escherichia coli [Fang 2011]
- 3.7 mM-1 s-1 for 2-oxoglutarate (mutant R32A, pH 7.8, 23°C); Bacillus subtilis [Dawson 2010]
- 32 mM-1 s-1 for 2-oxoglutarate (mutant R107K, pH 7.4, temperature not specified in the publication); Escherichia coli [Fang 2011]
- 33 mM-1 s-1 for (+)-5-(carboxymethoxy)-6-hydroxycyclohexa-2,4-diene-1-carboxylic acid (wild-type, pH 7.4, temperature not specified in the publication); Escherichia coli [Fang 2011]
- 33 mM-1 s-1 for 2-oxoglutarate (mutant R293K, pH 7.4, temperature not specified in the publication); Escherichia coli [Fang 2011]
- 4 mM-1 s-1 for isochorismate (mutant enzyme R395A, at pH 7.0 and 21°C); Escherichia coli [Qin 2018]
- 400 mM-1 s-1 for isochorismate (wild type enzyme, at pH 7.0 and 21°C); Escherichia coli [Qin 2018]
- 6 mM-1 s-1 for (+)-5-(carboxymethoxy)-6-hydroxycyclohexa-2,4-diene-1-carboxylic acid (mutant K292Q, pH 7.4, temperature not specified in the publication); Escherichia coli [Fang 2011]
- 6 mM-1 s-1 for (+)-5-(carboxymethoxy)-6-hydroxycyclohexa-2,4-diene-1-carboxylic acid (mutant S32A, pH 7.4, temperature not specified in the publication); Escherichia coli [Fang 2011]
- 6 mM-1 s-1 for (+)-5-(carboxymethoxy)-6-hydroxycyclohexa-2,4-diene-1-carboxylic acid (mutant S391A, pH 7.4, temperature not specified in the publication); Escherichia coli [Fang 2011]
- 6.2 mM-1 s-1 for isochorismate (mutant enzyme R395K, at pH 7.0 and 21°C); Escherichia coli [Qin 2018]
- 77 mM-1 s-1 for 2-oxoglutarate (mutant K292Q, pH 7.4, temperature not specified in the publication); Escherichia coli [Fang 2011]
- 8.3 mM-1 s-1 for 2-oxoglutarate (mutant L493A, pH 7.8, 23°C); Bacillus subtilis [Dawson 2010]
- 95 mM-1 s-1 for (+)-5-(carboxymethoxy)-6-hydroxycyclohexa-2,4-diene-1-carboxylic acid (mutant R293K, pH 7.4, temperature not specified in the publication); Escherichia coli [Fang 2011]
- 98.3 mM-1 s-1 for 2-oxoglutarate (wild type enzyme, at pH 7.0 and 21°C); Escherichia coli [Qin 2018]

Function:
- in the covalent tetrahedral enamine intermediate, all of the bond lengths and angles of its planar thiazolium ring are comparable to those of a similar enzyme-free thiamine diphosphate adduct, complex crystal structure determination and analysis, NMR structure analysis and modeling, overview; Escherichia coli [Song 2016]
- evolution (the enzyme Men D is not significantly different from other ThDP-dependent enzymes in active-site architecture, cofactor binding, or overall three-dimensional structure, suggesting the use of the canonical enamine intermediate in its catalysis); Escherichia coli [Song 2016]
- metabolism (MenD is a thiamine diphosphate-dependent enzyme that catalyzes a distinctive Stetterlike 1,4-addition reaction in bacterial biosynthesis of vitamin K2); Escherichia coli [Song 2016]
- metabolism (the enzyme catalyzes an essential Stetter reaction in menaquinone (vitamin K2) biosynthesis via thiamine diphosphate (ThDP)-bound tetrahedral postdecarboxylation intermediates); Escherichia coli [Qin 2018]
- physiological function (enzyme is essential for menaquinone biosynthesis); Escherichia coli [Fang 2011]
- physiological function (first enzyme in biosynthesis of menaquinone or vitamin K2, influence on electron transport in bacteria); Escherichia coli K-12 [Dawson 2008]

Variants:
- E55D (about 30% decrease in catalytic efficiency); Escherichia coli [Fang 2011]
- F490A (0.6% of wild-type activity); Bacillus subtilis [Dawson 2010]
- I148L (strong decrease in catalytic efficiency); Escherichia coli [Fang 2011]
- I489A (1% of wild-type activity); Bacillus subtilis [Dawson 2010]
- K292Q (150% increase in catalytic efficiency); Escherichia coli [Fang 2011]
- K299A (150% of wild-type activity); Bacillus subtilis [Dawson 2010]
- L493A (80% of wild-type activity); Bacillus subtilis [Dawson 2010]
- N117R/L478T (the mutant preferentially converts (5S,6S)-5,6-dihydroxycyclohexa-1,3-diene-1-carboxylate with a more than 70fold higher ratio than that for the wild type enzyme); Escherichia coli [Fries 2019]
- Q118A (the mutant is completely inactive); Escherichia coli [Qin 2018]
- R106A (mutation in the second subunit forming the active site, 10% of wild-type activity); Bacillus subtilis [Dawson 2010]
- R107I (the mutant uses (5S,6S)-6-amino-5-hydroxycyclohexa-1,3-diene-1-carboxylate as substrate with more than 6fold conversion compared to the wild type enzyme); Escherichia coli [Fries 2019]
- R107K (no decrease in catalytic efficiency); Escherichia coli [Fang 2011]
- R277A (the mutant has 18% of the wild type enzyme activity); Mycobacterium tuberculosis [Bashiri 2020]
- R293K (slight increase in catalytic efficiency); Escherichia coli [Fang 2011]
- R303A (the mutant has 56% of the wild type enzyme activity); Mycobacterium tuberculosis [Bashiri 2020]
- R32A (mutation in the second subunit forming the active site, 30% of wild-type activity); Bacillus subtilis [Dawson 2010]
- R395A (the mutant shows a 160 and 1000fold decrease in kcat/Km value with respect to 2-oxoglutarate and isochorismate, respectively, compared to the wild type enzyme); Escherichia coli [Qin 2018]
- R395K (4fold increase in Km value, 50% decrease in kcat value); Mycobacterium tuberculosis [Fang 2011]
- R395K (90% decrease in catalytic efficiency); Escherichia coli [Fang 2011]
- R395K (the mutant shows a 45 and 66fold decrease in kcat/Km value with respect to 2-oxoglutarate and isochorismate, respectively, compared to the wild type enzyme); Escherichia coli [Qin 2018]
- R395K/R413K (the mutant shows a 6300 and 1300fold decrease in kcat/Km value with respect to 2-oxoglutarate and isochorismate, respectively, compared to the wild type enzyme); Escherichia coli [Qin 2018]
- R409A (3% of wild-type activity); Bacillus subtilis [Dawson 2010]
- R413A (the mutant is completely inactive); Escherichia coli [Qin 2018]
- R413K (strong decrease in catalytic efficiency); Escherichia coli [Fang 2011]
- R413K (the mutant shows a 270 and 37fold decrease in kcat/Km value with respect to 2-oxoglutarate and isochorismate, respectively, compared to the wild type enzyme); Escherichia coli [Qin 2018]
- R428A (1% of wild-type activity); Bacillus subtilis [Dawson 2010]
- R97A (the mutant has 50% of the wild type enzyme activity); Mycobacterium tuberculosis [Bashiri 2020]
- S32A (slight decrease in catalytic efficiency); Escherichia coli [Fang 2011]
- S391A (minor effect on activity); Mycobacterium tuberculosis [Fang 2011]
- S391A (slight decrease in catalytic efficiency); Escherichia coli [Fang 2011]
- S391Y (trace activity); Mycobacterium tuberculosis [Fang 2011]

References:
[Sieminska 2005] Sieminska, E.A.; Macova, A.; Palmer, D.R.; Sanders, D.A. Crystallization and preliminary X-ray analysis of (1R,6R)-2-succinyl-6-hydroxy-2,4-cyclohexadiene-1-carboxylate (SHCHC) synthase (MenD) from Escherichia coli (2005), Acta Crystallogr. Sect. F, 61, 489-492.
[Jiang 2007] Jiang, M.; Cao, Y.; Guo, Z.F.; Chen, M.; Chen, X.; Guo, Z. Menaquinone biosynthesis in Escherichia coli: identification of 2-succinyl-5-enolpyruvyl-6-hydroxy-3-cyclohexene-1-carboxylate as a novel intermediate and re-evaluation of MenD activity (2007), Biochemistry, 46, 10979-10989.
[Priyadarshi 2009] Priyadarshi, A.; Saleem, Y.; Nam, K.H.; Kim, K.S.; Park, S.Y.; Kim, E.E.; Hwang, K.Y. Structural insights of the MenD from Escherichia coli reveal ThDP affinity (2009), Biochem. Biophys. Res. Commun., 380, 797-801.
[Dawson 2008] Dawson, A.; Fyfe, P.K.; Hunter, W.N. Specificity and reactivity in menaquinone biosynthesis: the structure of Escherichia coli MenD (2-succinyl-5-enolpyruvyl-6-hydroxy-3-cyclohexadiene-1-carboxylate synthase) (2008), J. Mol. Biol., 384, 1353-1368.
[Kurutsch 2009] Kurutsch, A.; Richter, M.; Brecht, V.; Sprenger, G.; Müller, M. MenD as a versatile catalyst for asymmetric synthesis (2009), J. Mol. Catal. B, 61, 56-66.
[Fang 2011] Fang, M.; Macova, A.; Hanson, K.L.; Kos, J.; Palmer, D.R. Using substrate analogues to probe the kinetic mechanism and active site of Escherichia coli MenD (2011), Biochemistry, 50, 8712-8721.
[Dawson 2010] Dawson, A.; Chen, M.; Fyfe, P.K.; Guo, Z.; Hunter, W.N. Structure and reactivity of Bacillus subtilis MenD catalyzing the first committed step in menaquinone biosynthesis (2010), J. Mol. Biol., 401, 253-264.
[Song 2016] Song, H.; Dong, C.; Qin, M.; Chen, Y.; Sun, Y.; Liu, J.; Chan, W.; Guo, Z. A thiamine-dependent enzyme utilizes an active tetrahedral intermediate in vitamin K biosynthesis (2016), J. Am. Chem. Soc., 138, 7244-7247 .
[Qin 2018] Qin, M.; Song, H.; Dai, X.; Chen, Y.; Guo, Z. Two active site arginines are critical determinants of substrate binding and catalysis in MenD a thiamine-dependent enzyme in menaquinone biosynthesis (2018), Biochem. J., 475, 3651-3667 .
[Fries 2019] Fries, A.; Mazzaferro, L.S.; Gruening, B.; Bisel, P.; Stibal, K.; Buchholz, P.C.F.; Pleiss, J.; Sprenger, G.A.; Mueller, M. Alteration of the route to menaquinone towards isochorismate-derived metabolites (2019), ChemBioChem, 20, 1672-1677 .
[Bashiri 2020] Bashiri, G.; Nigon, L.V.; Jirgis, E.N.M.; Ho, N.A.T.; Stanborough, T.; Dawes, S.S.; Baker, E.N.; Bulloch, E.M.M.; Johnston, J.M. Allosteric regulation of menaquinone (vitamin K2) biosynthesis in the human pathogen Mycobacterium tuberculosis (2020), J. Biol. Chem., 295, 3759-3770 .
[Xu 2017] Xu, J.; Yan, W.; Zhang, W. Enhancing menaquinone-7 production in recombinant Bacillus amyloliquefaciens by metabolic pathway engineering (2017), RSC Adv., 7, 28527-28534 .
[Jirgis 2016] Jirgis, E.N.; Bashiri, G.; Bulloch, E.M.; Johnston, J.M.; Baker, E.N. Structural views along the Mycobacterium tuberculosis MenD reaction pathway illuminate key aspects of thiamin diphosphate-dependent enzyme mechanisms (2016), Structure, 24, 1167-1177 .